Quinidinone (cpd16531) in ModelSEED biochemistry

formula C20H22N2O2, charge 0, mass 323.0; SMILES C=C[C@H]1CN2CC[C@@H]1CC2C(=O)c1ccnc2ccc(OC)cc12; InChIKey SRFCUPVBYYAMIL-SHYRYGCCSA-N

Synonyms: cinchonan-9-one, 6'-methoxy-, (8alpha)-

KEGG C16728; MetaCyc CPD-9848

Formed in:
- Corynantheal <=> Quinidinone (rxn12140)
- 2 NADP + Quinine + Quinidine <=> 2 NADPH + 4 H+ + 2 Quinidinone (rxn47230)
Consumed in:
- NADPH + 3 H+ + H2 + 2 Quinidinone <=> NADP + Quinine + Quinidine (rxn12137)
- NADPH + 2 H+ + Quinidinone <=> NADP + Quinidine (rxn14213)
- NADPH + 2 H+ + Quinidinone <=> NADP + Quinine (rxn14336)
- NADPH + 5 H+ + 2 Quinidinone <=> NADP + Quinine + Quinidine (rxn25455)